Neuroblastoma
Organism: Homo sapiens
Source: CPAD, cancer

Members (22):
ALK, ANXA2, BCL2, BDNF, CDK1, CTCFL, EGFR, FZD1, GJA1, HOXC9, IFNB1, LGALS3BP, MIF, MSX1, MYCN, PROM1, TGFA, TGM2, TNFSF10, VEGFA, YAP1, YBX1